HrcA regulon
Herpetosiphon aurantiacus ATCC 23779, RegPrecise 3

Biological process: Heat shock response
Effector: Heat shock
Regulator family: HrcA
Regulator locus tag: Haur_0438
Regulog: HrcA - Chloroflexia
Regulator type: Transcription factor
Regulation mode: repressor
Size: 6 genes in 2 operons
Method: comparative genomics reconstruction; positions are relative to the first gene's start codon

Regulated operons:
Operon hrcA-grpE-dnaK-dnaJ
  Site: TTAGCACTCCTCGGCCAAGAGTGCTAA at -40 (score 7.3)
  hrcA (Haur_0438): Heat-inducible transcription repressor HrcA
  grpE (Haur_0439): Heat shock protein GrpE
  dnaK (Haur_0440): Chaperone protein DnaK
  dnaJ (Haur_0441): Chaperone protein DnaJ
Operon groES-groEL
  Sites: TTAGCACTCTCGCCACGATTTTGCTAA at -231 (score 6.2); TTAGCACTCTCAACCCAAGAGTGATAA at -129 (score 7.2); TTAGCACTCATCACAGTAGATTGCTAA at -54 (score 6.8)
  groES (Haur_3678): Heat shock protein 60 family co-chaperone GroES
  groEL (Haur_3679): Heat shock protein 60 family chaperone GroEL
